MNXR117294: thiohydroximate-O-sulfate sulfate/sulfur-lyase (nitrile-forming)

Reaction: sulfur (MNXM1107418) + phenylacetonitrile (MNXM2709) + sulfate (MNXM58) = (Z)-phenyl-N-(sulfonatooxy)methanimidothioate (MNXM1370818)
Mass and charge balanced.
Compounds:
- sulfur (MNXM1107418; chebi:26833), S, charge 0, SMILES S
- phenylacetonitrile (MNXM2709; chebi:25979), C8H7N, charge 0, SMILES N#CCC1=CC=CC=C1
- sulfate (MNXM58; chebi:16189), O4S, charge -2, SMILES O=S(=O)([O-])[O-]
- (Z)-phenyl-N-(sulfonatooxy)methanimidothioate (MNXM1370818; chebi:183061), C8H7NO4S2, charge -2, SMILES O=S(=O)([O-])O/N=C(\[S-])CC1=CC=CC=C1
EC numbers: 4.8.1.5 (thiohydroximate-O-sulfate sulfate/sulfur-lyase (nitrile-forming))

The same reaction in each source database:
- MetaCyc RXN-12025: phenyl-N-(sulfonatooxy)methanimidothioate => phenylacetonitrile + sulfate + sulfur(0)
- Rhea 69308: (Z)-phenyl-N-(sulfonatooxy)methanimidothioate = phenylacetonitrile + sulfur + sulfate
